Organism: Homo sapiens
Source: DisGeNet, disease

Members (74):
1. ACHE, ACSL6, ADORA2A, AK5, AKT1, AOAH, ARRB2, ASTN2, BDNF, CCHCR1, CD55, CDH13, COL28A1, COMT, CSMD1, CUBN, CYP2D6, DCSTAMP, DRD1, DRD2, DRD3, DRD4, EPHX1, FHIT, FKBP15, FOS, GABRG2, GDNF, GRM2, GSTM1, GSTP1, GSTT1, HS3ST4, HTR1B, HTR3A, HTR6, LARGE1, LINGO2, MAP2K5, MTARC1, MTARC2, MYO5B, NOS1, NPY1R, NRG1, OPRM1, PCOLCE2, PDE4B, PDE4D, PDE6C
2. PDYN, PICK1, PLAT, POU5F1, PRDM2, PRKG1, PROKR2, PSD3, RALY, RAPGEF5, RELA, RGS17, SERPINA5, SGCZ, SH3RF3, SLC6A3, SLC6A4, SLC6A9, SMYD3, SNCA, TRPM3, USP48, ZNF385D, ZNF423

Category: Amphetamine-Related Disorders